Class: G protein-coupled receptor

Ligands:
1. Endogenous: CXCL11 [CXCL11] (agonist, full agonist; human)
2. Endogenous: CXCL12α [CXCL12] (agonist; pEC50 7.5-7.9; human; PMID 20956518, 23396314)
3. Endogenous: adrenomedullin [Adm] (agonist; pEC50 7.0; rat; Dose dependant increase of cAMP; PMID 8554605)
4. Approved drug: plerixafor (agonist; pEC50 6.8; human; PMID 20956518, 19255243)
5. α-CGRP [Calca|Calca] (agonist; pEC50 8.5; rat; Dose dependant increase of cAMP; PMID 8554605)
6. TC14012 (agonist; pEC50 6.5; human; PMID 20956518)
7. LIH383 (antagonist, selective; pEC50 9.2; PMID 32561830)
8. canverixin (antagonist; pIC50 8.5; human; PMID 33314938)

Target: ACKR3
Family: Chemokine receptors
Genes: human ACKR3; mouse Ackr3; rat Ackr3